Defective SLCO2A1 causes primary, autosomal recessive hypertrophic osteoarthropathy 2 (PHOAR2)

Organism: Homo sapiens
Source: Reactome R-HSA-5619095

The human gene SLCO2A1 encodes prostaglandin transporter PGT. It is ubiquitously expressed and can transport the protaglandins PGD2, PGE1, PGE2 and PGF2A. This transport may be important for release of newly-formed prostaglandins (PGs) and/or their clearance of prostaglandins from the circulation. Defects in SLCO2A1 can cause hypertrophic osteoarthropathy, primary, autosomal recessive, 2 (PHOAR2; MIM:614441), a rare genodermatosis characterised by pachydermia, digital clubbing, periostosis and affecting more males than females (Castori et al. 2005, Seifert et al. 2012, Diggle et al. 2012, Madruga Dias et al. 2014).
PMID: 22331663, 16283874, 24012041, 22553128

Part of: SLC transporter disorders

Steps:

1. Defective SLCO2A1 does not transport PGT substrates from extracellular region to cytosol
Failed reaction: it does not take place, and no products form. Normal inputs: PGT substrates
Location: extracellular region
Defective catalyst: SLCO2A1 mutants [plasma membrane], lacking its normal prostaglandin transmembrane transporter activity
The human gene SLCO2A1 encodes prostaglandin transporter PGT. It is ubiquitously expressed and can transport the protaglandins PGD2, PGE1, PGE2 and PGF2A. This transport may be important for release of newly-formed prostaglandins (PGs) and/or their clearance of prostaglandins from the circulation. Defects in SLCO2A1 can cause hypertrophic osteoarthropathy, primary, autosomal recessive, 2 (PHOAR2; MIM:614441), a rare genodermatosis characterised by pachydermia, digital clubbing, periostosis and affecting more males than females. SLCO2A1 mutations that cause PHOAR2 include G255E, N545Tfs*15, G222R, F276Lfs*18 and C420F (Zhang et al. 2012, Seifert et al. 2012, Diggle et al. 2012).
Where:
  PGT substrates = any of PGD2, PGE1, PGE2, PGF2a
  PGD2 = prostaglandin D2(1-)
  PGE1 = prostaglandin E1
  PGE2 = prostaglandin E2(1-)
  PGF2a = prostaglandin F2alpha(1-)
  SLCO2A1 mutants = any of SLCO2A1 C420F, SLCO2A1 F276Lfs*18, SLCO2A1 G222R, SLCO2A1 G255E, SLCO2A1 N545Tfs*15
  SLCO2A1 F276Lfs*18: with Replacement of residues 276 to 292
  SLCO2A1 N545Tfs*15: with Replacement of residues 545 to 558 by TRRKSHLPSGCSSC
PMID: 22197487, 22331663, 22553128

Participating genes (1): SLCO2A1